Caption: Positive and negative effects of GPC3 on cell signaling. In the Wnt signaling pathway (left), GPC3 exerts a positive effect. Wnt binds to the receptor Frizzled to induce signaling (green arrow). GPC3 facilitates and/or stabilizes the interaction between Wnt and Frizzled with the consequent increment on signaling. In the Hedgehog (Hh) signaling pathway (right), GPC3 exerts an inhibitory effect. The binding of Hh to the receptor Patched (Ptc) triggers the signaling pathway by blocking the inhibitory activity of Ptc on Smoothened. GPC3 competes with Ptc for Hh binding. The interaction of Hh with GPC3 triggers the endocytosis and degradation of the complex with the consequent reduction of Hh available for binding to Ptc.
Paper: Glypicans. Jorge Filmus, et al. Genome Biol. 2008;9(5):224-224. PMC2441458, Figure 2
Pathway figure: Positive and negative effects of GPC3 on cell signaling
